# EID2B (EP300 interacting inhibitor of differentiation 2B)

Organism: Homo sapiens
Source: CollecTRI2
Regulator class: transcription cofactor
Content: signed links from curated resources and from text mining of abstracts (ExTRI2); counts in brackets are statements of an increase or a decrease

Repressed targets (1):
- MYOD1 (myogenic differentiation 1): GOA; PMID 15970276
